Phosphatidylethanolamine biosynthesis in Ralstonia nicotianae (strain ATCC BAA-1114 / GMI1000) (Ralstonia solanacearum)

Class: Phospholipid metabolism

Sub-pathway: phosphatidylethanolamine from CDP-diacylglycerol
Step 2 of 2: Phosphatidylserine decarboxylase proenzyme, gene psd (RSc2074), UniProt Q8XXN9, EC 4.1.1.65
  a 1,2-diacyl-sn-glycero-3-phospho-L-serine + H(+) = a 1,2-diacyl-sn-glycero-3-phosphoethanolamine + CO2 [RHEA:20828]
  Cofactors: pyruvate
  Location: Cell membrane; Peripheral membrane protein
  Function: Catalyzes the formation of phosphatidylethanolamine (PtdEtn) from phosphatidylserine (PtdSer).
  Evidence for the pathway: by sequence model
